Relations of Homo sapiens SPTSSB in Comparative Toxicogenomics Database, through Pathway Commons
Gene-to-gene relations here were derived automatically, often by joining two papers through a shared chemical. They need not mean that one gene acts on the other.

SPTSSB has its expression controlled by BMP4 [PMID 34480604]; EGF [PMID 34480604]; FGF1 [PMID 34480604]; FGF2 [PMID 34480604]; FGF9 [PMID 34480604]; HGF [PMID 34480604]; INHBA [PMID 34480604]; NOG [PMID 27188386]; TGFB1 [PMID 30165855]; WNT3A [PMID 34480604].
SPTSSB is affected by 17beta-estradiol [PMID 30165855]; Arsenic [PMID 32525701]; CHIR 99021 [PMID 34480604]; Copper [PMID 20971185]; L-ascorbic acid [PMID 34480604]; L-ascorbic acid 2-phosphate [PMID 34480604]; N(alpha)-methyl-L-tryptophan [PMID 31054353]; S-(1,2-dichlorovinyl)-L-cysteine [PMID 35811015]; XAV939 [PMID 34480604]; aflatoxin B1 [PMID 27153756]; aflatoxin M1 [PMID 30928695]; all-trans-retinoic acid [PMID 23724009, 23830798]; arotinoid acid [PMID 34480604]; azaspiracid [PMID 28939011]; benzo[a]pyrene [PMID 27901495]; calcitriol [PMID 26485663]; cortisol [PMID 34480604]; diallyl disulfide [PMID 36758788]; dorsomorphin [PMID 27188386]; ethylparaben [PMID 37690743]; lipopolysaccharide [PMID 35811015]; tris(2-butoxyethyl) phosphate [PMID 29024780]; valproic acid [PMID 23179753, 24935251, 26272509, 27188386].